Organism: Homo sapiens

Regulation collected from pathway and interaction resources:
1. Binding partners, no direction known: MAGEA4 [HuRI, IntAct; PMID 31515488, 32296183]; TRIM39 [HuRI, IntAct; PMID 25416956, 29892012, 31515488]; UBXN2A [HINT, HuRI, IntAct; PMID 33961781, 32296183]; VCP [BioGRID, ELM, HINT, HPRD, IntAct, Lit-BM-17; PMID 26475856, 31847414, 21896481, 21914798, 18656546, 18775313, 19174149, 19275885, 25078495, 27762274, 29997244, 33961781, 35271311, 37945741, 32814053, 16807242, 22337587, 22350894, 23383273, 26186194, 26389662, 27913212]

Intercellular roles and location: intracellular

Target: UBXN6
Identifier: Q9BZV1
Protein name: UBX domain-containing protein 6